MNXR183545: reaction in the MetaNetX namespace

Reaction: AMP = ACP + 2-hydroxybenzoyl-5'-AMP
Not balanced or not checked.
Compounds:
- AMP (MNXM728294; chebi:456215), C10H12N5O7P, charge -2, SMILES NC1=NC=NC2=C1N=CN2[C@@H]1O[C@H](COP(=O)([O-])[O-])[C@@H](O)[C@H]1O
- ACP (MNXM740696; seedM:cpd11493)
- 2-hydroxybenzoyl-5'-AMP (MNXM7760; chebi:86458), C17H17N5O9P, charge -1, SMILES NC1=NC=NC2=C1N=CN2[C@@H]1O[C@H](COP(=O)([O-])OC(=O)C2=C(O)C=CC=C2)[C@@H](O)[C@H]1O

The same reaction in each source database:
- ModelSEED rxn40563: ACP + salicylate-adenylate = AMP + H+
